Organism: Drosophila melanogaster (Fruit fly)

Sub-pathway: (S)-3-hydroxy-3-methylglutaryl-CoA from 3-isovaleryl-CoA
Step 2 of 3: Probable methylcrotonoyl-CoA carboxylase beta chain, mitochondrial, gene Mccc2, UniProt Q9V9A7, EC 6.4.1.4
  3-methylbut-2-enoyl-CoA + hydrogencarbonate + ATP = 3-methyl-(2E)-glutaconyl-CoA + ADP + phosphate + H(+) [RHEA:13589]
  Location: Mitochondrion matrix
  Function: Carboxyltransferase subunit of the 3-methylcrotonyl-CoA carboxylase, an enzyme that catalyzes the conversion of 3-methylcrotonyl-CoA to 3-methylglutaconyl-CoA, a critical step for leucine and isovaleric acid catabolism (By similarity). Vital for adult survival.

Pathway: L-leucine degradation (amino-acid degradation) in Drosophila melanogaster (Fruit fly).
